# KSR1-MAP2K1 heterodimer

Organism: Homo sapiens
Source: CORUM
Cell line: HEK293 cells, HCT116 cells
Purification: coimmunoprecipitation; western blot; x-ray crystallography
Reference: PMID 32927473

The MAPK/ERK kinase MEK is a shared effector of the frequent cancer drivers KRAS and BRAF, and was found to form a complex with KSR, a kinase suppressor of RAS. Binding of KSR to MEK creates an enlarged allosteric binding pocket for inhibitors (PMID: 32927473). The KSR1-MEK1, KSR2-MEK1 and BRAF-MEK1 complexes eluted in two peaks, representing heterodimer (minor) and heterotetramer (major) species (PMID: 32927473).

Subunits (2):
- MAP2K1 (mitogen-activated protein kinase kinase 1): Dual specificity mitogen-activated protein kinase kinase 1; 1 copies
- KSR1 (kinase suppressor of ras 1): Kinase suppressor of Ras 1; 1 copies

Synonyms: KSR1-MEK1 complex
Functions: MAPK cascade; mitogen-activated protein kinase kinase binding
Disease: V211D mutation in MEK1 causes resistance to MEK Inhibitors in colon cancer (PMID: 31227518).
Drugs: The MEK inhibitor trametinib binds KSR-MEK but disrupts the related RAF-MEK complex (PMID: 32927473).
